# Aminohippuric acid (USP)
KEGG drug D06890
Also called: p-Aminohippuric acid

[Properties]
- Formula: C9H10N2O3
- Exact mass: 194.0691
- Mol weight: 194.19

[Efficacy]
- Diagnostic aid (renal function determination)

[Metabolism]
- Transporter: SLC22A6

[Class]
- Transporter substrate
- DG02859  SLC22A6 substrate

[Classification]
- Anatomical Therapeutic Chemical (ATC) classification > V VARIOUS > V04 DIAGNOSTIC AGENTS > V04C OTHER DIAGNOSTIC AGENTS > V04CH Tests for renal function and ureteral injuries > V04CH30 Aminohippuric acid
- Drug groups > Transporter substrate > DG02859  SLC22A6 substrate > DG01170  Aminohippuric acid
- Drug metabolizing enzymes and transporters [br08309.html] > Drug transporters

[Comment]
- Component of Aminohippurate sodium (TN)
- ATC code: V04CH30
- Chemical structure group: DG01170
- Product (DG01170): D01421<JP>

[Cross-references]
- CAS: 61-78-9
- PubChem: 49661790
- ChEBI: 104011
- PDB-CCD: ZWD[PDBj]
- LigandBox: D06890
- J-GLOBAL: J38.133K
